Ligand: Tryptamine
Organism: Homo sapiens

Receptors in cell-cell communication lists:
HTR1B (5-hydroxytryptamine receptor 1B): listed by MEBOCOST; metabolite receptor
HTR1E (5-hydroxytryptamine receptor 1E): listed by MEBOCOST; metabolite receptor
HTR2A (5-hydroxytryptamine receptor 2A): listed by MEBOCOST; metabolite receptor